BioModels BIOMD0000000567: Morris2009 - α-Synuclein aggregation variable temperature and pH

Organism: Homo sapiens
Publication: PMID 18247636, doi:10.1021/ja9705102
Annotated as: GO:1990000, DOID:10652, DOID:14330, DOID:12858

Morris2008 - Fitting protein aggregation data via F-W 2-step mechanism
This model is described in the article:
Fitting neurological protein aggregation kinetic data via a 2-step, minimal/"Ockham's razor" model: the Finke-Watzky mechanism of nucleation followed by autocatalytic surface growth.
Morris AM, Watzky MA, Agar JN, Finke RG.
Biochemistry 2008 Feb; 47(8): 2413-2427
Abstract:
The aggregation of proteins has been hypothesized to be an underlying cause of many neurological disorders including Alzheimer's, Parkinson's, and Huntington's diseases; protein aggregation is also important to normal life function in cases such as G to F-actin, glutamate dehydrogenase, and tubulin and flagella formation. For this reason, the underlying mechanism of protein aggregation, and accompanying kinetic models for protein nucleation and growth (growth also being called elongation, polymerization, or fibrillation in the literature), have been investigated for more than 50 years. As a way to concisely present the key prior literature in the protein aggregation area, Table 1 in the main text summarizes 23 papers by 10 groups of authors that provide 5 basic classes of mechanisms for protein aggregation over the period from 1959 to 2007. However, and despite this major prior effort, still lacking are both (i) anything approaching a consensus mechanism (or mechanisms), and (ii) a generally useful, and thus widely used, simplest/"Ockham's razor" kinetic model and associated equations that can be routinely employed to analyze a broader range of protein aggregation kinetic data. Herein we demonstrate that the 1997 Finke-Watzky (F-W) 2-step mechanism of slow continuous nucleation, A --> B (rate constant k1), followed by typically fast, autocatalytic surface growth, A + B --> 2B (rate constant k2), is able to quantitatively account for the kinetic curves from all 14 representative data sets of neurological protein aggregation found by a literature search (the prion literature was largely excluded for the purposes of this study in order provide some limit to the resultant literature that was covered). The F-W model is able to deconvolute the desired nucleation, k1, and growth, k2, rate constants from those 14 data sets obtained by four different physical methods, for three different proteins, and in nine different labs. The fits are generally good, and in many cases excellent, with R2 values >or=0.98 in all cases. As such, this contribution is the current record of the widest set of protein aggregation data best fit by what is also the simplest model offered to date. Also provided is the mathematical connection between the 1997 F-W 2-step mechanism and the 2000 3-step mechanism proposed by Saitô and co-workers. In particular, the kinetic equation for Saitô's 3-step mechanism is shown to be mathematically identical to the earlier, 1997 2-step F-W mechanism under the 3 simplifying assumptions Saitô and co-workers used to derive their kinetic equation. A list of the 3 main caveats/limitations of the F-W kinetic model is provided, followed by the main conclusions from this study as well as some needed future experiments.

Compartments: Brain (size 1) BTO:0000142

Species
- B: initial 0; fixed; PR:P04156. Polymeric form of the α-Synuclein (Tht Fluorescence)
- A: initial 1; fixed; PR:P04156. Monomeric form of the α-Synuclein (μM)

Reactions
1. Nucleation: A => B
   modifier: A
   rate = Brain * k1 * A
2. Growth: A + B => 2 B
   modifiers: A, B
   rate = Brain * k2 * A * B

Rules and equations
- A0 = k2A0 / k2
- B = A0 - (k1 / k2 + A0) / (1 + k1 / (k2 * A0) * exp((k1 + k2 * A0) * time))

Parameters
k1 = 4e-05; k2 = 1.57e-06; k2A0 = 0.29